SNF1
Saccharomyces cerevisiae, iPTMnet

Note: the organism is that of the substrates

Substrates (phosphorylation sites) (40):
- VPS74 (Vps74p): S14 (PhosphoGRID); PMID 11875433, 17287358, 17563356, 18407956, 19779198, 20702584, 21126336, 21177495
- ZRT1 (high-affinity Zn(2+) transporter ZRT1): S178 (PhosphoGRID); S179 (PhosphoGRID); PMID 19684113, 21177495
- VMA2 (H(+)-transporting V1 sector ATPase subunit B): S503 (PhosphoGRID); PMID 17287358, 17563356, 20702584, 21177495
- PDR5 (ATP-binding cassette multidrug transporter PDR5): S837 (PhosphoGRID); S841 (PhosphoGRID); PMID 17330950, 17563356, 19779198, 19795423, 19823750, 20702584, 21177495, 19684113
- YSP2 (Ysp2p): S397 (PhosphoGRID); PMID 17563356, 21177495
- BUD22 (Bud22p): T257 (PhosphoGRID); PMID 17287358, 17330950, 17563356, 18407956, 19779198, 19795423, 19823750, 20702584, 21177495
- MPP6 (Mpp6p): S150 (PhosphoGRID); PMID 17330950, 17563356, 18407956, 19684113, 19779198, 19795423, 19823750, 20702584, 21177495
- KIN1 (serine/threonine protein kinase KIN1): S660 (PhosphoGRID); S663 (PhosphoGRID); PMID 21177495, 19779198
- RAS2 (Ras family GTPase RAS2): T240 (PhosphoGRID); PMID 17330950, 21177495
- BUD3 (Bud3p): S1501 (PhosphoGRID); T1504 (PhosphoGRID); PMID 19684113, 19779198, 19795423, 19823750, 21177495
- MSN2 (stress-responsive transcriptional activator MSN2): S582 (PhosphoGRID); PMID 16281053, 19779198
- NVJ1 (Nvj1p): S250 (PhosphoGRID); T251 (PhosphoGRID); PMID 17563356, 21126336, 21177495
- HOS4 (Hos4p): S38 (PhosphoGRID); T37 (PhosphoGRID); PMID 17563356, 19779198, 21177495
- UBP3 (mRNA-binding ubiquitin-specific protease UBP3): S400 (PhosphoGRID); PMID 18407956, 19779198, 19795423, 19823750, 20702584, 21177495
- SEG2 (Seg2p): S187 (PhosphoGRID); PMID 19779198, 20702584, 21126336, 21177495
- SWH1 (oxysterol-binding protein related protein SWH1): S1056 (PhosphoGRID); T1053 (PhosphoGRID); PMID 17563356, 18407956, 21126336, 21177495
- OSH3 (oxysterol-binding protein related protein OSH3): S446 (PhosphoGRID); S449 (PhosphoGRID); S452 (PhosphoGRID); PMID 21177495, 17330950, 19779198
- GAL83 (Gal83p): S64 (PhosphoGRID); S65 (PhosphoGRID); PMID 19897735
- SNF1 (AMP-activated serine/threonine-protein kinase catalytic subunit SNF1): T210 (UniProt); PMID 11486005
- ESC1 (Esc1p): S1348 (PhosphoGRID); S1354 (PhosphoGRID); T1353 (PhosphoGRID); PMID 17563356, 21177495, 19779198
- SEC2 (guanine nucleotide exchange factor SEC2): S515 (PhosphoGRID); PMID 17330950, 18407956, 19684113, 19779198, 19795423, 19823750, 20702584, 21126336, 21177495
- BZZ1 (Bzz1p): S472 (PhosphoGRID); PMID 18407956, 19779198, 20702584, 21177495
- RTC1 (Rtc1p): S946 (PhosphoGRID); S950 (PhosphoGRID); PMID 17563356, 18407956, 19779198, 21177495
- PRB1 (proteinase B): S58 (PhosphoGRID); S60 (PhosphoGRID); PMID 17563356, 18407956, 19795423, 19823750, 21177495
- HER1 (Her1p): T128 (PhosphoGRID); PMID 19779198, 21177495
- STE20 (mitogen-activated protein kinase kinase kinase kinase STE20): T511 (PhosphoGRID); PMID 17563356, 21177495
- SKG3 (Skg3p): S633 (PhosphoGRID); PMID 17287358, 17330950, 19795423, 19823750, 21177495
- ADR1 (DNA-binding transcription factor ADR1): S98 (PhosphoGRID); PMID 18791642
- RTK1 (putative serine/threonine protein kinase RTK1): S60 (PhosphoGRID); PMID 17563356, 18407956, 19795423, 19823750, 20702584, 21177495
- MIG1 (transcription factor MIG1): S222 (PhosphoGRID); S278 (PhosphoGRID); S311 (PhosphoGRID); S381 (PhosphoGRID); PMID 10403407, 10556086, 18407956, 19684113, 19779198, 21177495, 9523726, 9774644, 15665377, 17178716, 17330950, 17563356
- YAR009C (truncated gag-pol fusion protein): S401 (PhosphoGRID); T406 (PhosphoGRID); PMID 17330950, 18407956, 19684113, 19779198, 21177495
- ROD1 (Rod1p): S447 (PhosphoGRID); PMID 17949685
- RPS23B (40S ribosomal protein uS12 RPS23B): S41 (PhosphoGRID); PMID 19795423, 19823750, 21177495
- HHT1 (histone H3): S11 (PhosphoGRID); PMID 10975519, 11498592
- TPO2 (spermine transporter): S102 (PhosphoGRID); S105 (PhosphoGRID); PMID 11875433, 21177495
- CAT8 (DNA-binding transcription factor CAT8): S562 (PhosphoGRID); PMID 15121831
- GCN5 (histone acetyltransferase GCN5): S204 (PhosphoGRID); T203 (PhosphoGRID); T211 (PhosphoGRID); Y212 (PhosphoGRID); PMID 19841091
- EIS1 (Eis1p): S136 (PhosphoGRID); S139 (PhosphoGRID); PMID 19684113, 19795423, 19823750, 21177495
- ETT1 (Ett1p): T34 (PhosphoGRID); PMID 17563356, 19684113, 19779198, 20702584, 21177495
- PFK2 (6-phosphofructokinase subunit beta): S166 (PhosphoGRID); S167 (PhosphoGRID); S171 (PhosphoGRID); Y172 (PhosphoGRID); PMID 17330950, 17563356, 18407956, 19684113, 19779198, 19795423, 19823750, 21177495, 11875433, 15665377, 17287358, 20702584 and 1 more
